OR51M1 (Homo sapiens): relations recorded in Comparative Toxicogenomics Database

OR51M1 is affected by benzo[a]pyrene [PMID 27901495]; crocidolite asbestos [PMID 17331233].